PTPN2
Organism: Homo sapiens
Modification: phosphorylation
Protein name: Tyrosine-protein phosphatase non-receptor type 2

Substrates and sites (the sources may list a subunit or partner of the modifying enzyme):
1. FYN: Tyr420 [SIGNOR; PMID 22080863]
2. GHR: Tyr332 [SIGNOR; PMID 12907755]; Tyr487 [SIGNOR; PMID 12907755]; Tyr534 [SIGNOR; PMID 12907755]; Tyr566 [SIGNOR; PMID 12907755]
3. GJA1: Tyr247 [SIGNOR; PMID 24849651]; Tyr265 [SIGNOR; PMID 24849651]
4. INSR: Tyr999 [NCI-PID, SIGNOR; PMID 10734133, 12612081, 15192089, 15632081]; Tyr1185 [NCI-PID, SIGNOR; PMID 10734133, 12612081, 15192089, 15632081]; Tyr1189 [NCI-PID, SIGNOR; PMID 10734133, 12612081, 15192089, 15632081]; Tyr1190 [NCI-PID, SIGNOR; PMID 10734133, 12612081, 1373652, 15192089, 15632081]
5. JAK1: Tyr1034 [SIGNOR; PMID 11909529]; Tyr1035 [SIGNOR; PMID 11909529]
6. KDR: Tyr996 [SIGNOR; PMID 18840653]; Tyr1054 [NCI-PID, SIGNOR; PMID 18840653]; Tyr1059 [NCI-PID, SIGNOR; PMID 18840653]; Tyr1214 [NCI-PID, SIGNOR; PMID 18840653]
7. MET: Tyr1234 [NCI-PID, Reactome, SIGNOR; PMID 18819921]; Tyr1235 [NCI-PID, Reactome, SIGNOR; PMID 18819921]
8. PDGFRB: Tyr771 [NCI-PID, SIGNOR; PMID 14966296, 16971512]; Tyr1021 [NCI-PID, SIGNOR; PMID 14966296, 16971512]
9. SHC1: Tyr349 [NCI-PID, SIGNOR; PMID 9488479]
10. STAT1: Tyr701 [NCI-PID, Reactome, SIGNOR; PMID 12138178, 16431927, 19171783]
11. STAT3: Tyr705 [NCI-PID, SIGNOR; PMID 12138178, 12359225, 15780598, 16431927]
12. WASL: Tyr256 [SIGNOR; PMID 16293614]